Organism: Homo sapiens

Regulation collected from pathway and interaction resources:
FOXP3 (Forkhead box protein P3) regulates transcription of [this gene product] [HTRIdb; PMID 20554955]
hsa-miR-192-5p targets the mRNA of [this gene product] [miRTarBase; PMID 19074876]
Binding partners, no direction known: GTF3C1 [HPRD, SPIKE; PMID 16169070]; JMJD6 [HINT, IntAct, Lit-BM-17; PMID 33961781, 23455924, 21555454]; MFAP1 [HINT, IntAct; PMID 27773687, 28781166, 30315277, 33243851, 33961781, 38658629, 38778104, 28514442]; POLA2 [HPRD, SPIKE; PMID 16169070]; SDCBP2 [HuRI, IntAct; PMID 25416956, 31515488, 32296183]; SRPK1 [HINT, InnateDB, IntAct, Lit-BM-17; PMID 23602568, 32707033, 22365833]; SRPK2 [HINT, InnateDB, IntAct, Lit-BM-17; PMID 23602568, 32707033, 33961781, 34133714, 22365833, 25416956, 26167880]; SRSF3 [IntAct, Lit-BM-17; PMID 22365833, 27173435]

Intercellular roles and location: intracellular

Target: PRPF38A
Identifier: Q8NAV1
Protein name: Pre-mRNA-splicing factor 38A